Glyoxylate and dicarboxylate metabolism /// One carbon pool by folate in an organism that the file does not name
Subsystem of OptFlux repository model iCM925, a genome-scale metabolic model of an organism that the file does not name. It holds 3 reactions and 2 genes.

1. FTHFL
   atp + for + thf <-> 10fthf + adp + pi  (cytoplasm)
   Genes: Cbei_0101

2. Methenyltetrahydrofolate cyclohydrolase (MTHFC), EC 1.5.1.15, 3.5.4.9
   h2o + methf <-> 10fthf + h  (cytoplasm)
   Genes: Cbei_1702 or Cbei_0101

3. Methylenetetrahydrofolate dehydrogenase (NADP) (MTHFD), EC 1.5.1.5
   methf + nadph -> mlthf + nadp  (cytoplasm)
   Genes: Cbei_1702

Genes: Cbei_0101, Cbei_1702